Glycolysis and the triacylglycerol biosynthetic pathway in Cp0710
Oil accumulation mechanisms of the oleaginous microalga Chlorella protothecoides revealed through its genome, transcriptomes, and proteomes. Chunfang Gao, et al. BMC Genomics. 2014;15(1):582. PMC4111847, F4

Glycolysis and the triacylglycerol biosynthetic pathway in Cp0710. (A) Change of enzyme expression in glycolysis under heterotrophic growth conditions. The name of each enzyme is in red and the corresponding protein ID in Cp0710 is shown in blue. Values in brackets indicate changes in RNA (left) and protein (right) levels, respectively. U: only identified in heterotrophic approach (upregulation). D: only identified in autotrophic approach (downregulation). N: not detected. (B) Change in enzyme expression in the triacylglycerol biosynthetic pathway under heterotrophic growth conditions. The color code is the same as in (A). Abbreviations of enzymes are as follows: HT, H+/hexose co-transporter; HK, hexokinase; GPI, glucose-6-phosphate isomerase; PFK, 6-phosphofructokinase; ALDO, fructose-bisphosphate aldolase; TPI, triose phosphate isomerase; GAPDH, glyceraldehyde 3-phosphate dehydrogenase; PGK, phosphoglycerate kinase; PGAM, phosphoglycerate mutase; ENO, enolase; PK, pyruvate kinase; Accase, acetyl-CoA carboxylase; MCAT, acyl-carrier protein (ACP) S-malonyltransferase; KAS, 3-oxoacyl-ACP synthase II; KAR, 3-oxoacyl-ACP reductase; HD, 3-hydroxyacyl-ACP dehydratase; ENR, enoyl-ACP reductase I; FATA, fatty acyl-ACP thioesterase A; ACS, long-chain acyl-CoA synthetase; G3PDH, glycerol-3-phosphate dehydrogenase; GPAT, glycerol-3-phosphate O-acyltransferase 3/4; LPAAT, lysophosphatidate acyltransferase; PAP, phosphatidate phosphatase; DGAT, diacylglycerol O-acyltransferase 1; MLDP, major lipid droplet protein.

Possible Homo sapiens genes, matched automatically to the figure's text: GPI, MCAT, GAPDH
